Curated chemical-gene interactions, Comparative Toxicogenomics Database
Organism: Rattus norvegicus

Interactions in context:
- the compound affects the reaction [Hydrochloric Acid results in increased expression of FOS mRNA] (PMID 11730984)

Compound: vofopitant (MeSH C103207)
